Involvement of the Janus Kinase/Signal Transducer and Activator of Transcription Signaling Pathway in Multiple Sclerosis and the Animal Model of Experimental Autoimmune Encephalomyelitis
Involvement of the Janus Kinase/Signal Transducer and Activator of Transcription Signaling Pathway in Multiple Sclerosis and the Animal Model of Experimental Autoimmune Encephalomyelitis. Etty N. Benveniste, et al. J Interferon Cytokine Res. 2014 Aug 1;34(8):577-588. PMC4118716, F3

Induction of SOCS expression, and domain structure of SOCS3. (A) SOCS proteins (CIS and SOCS1–7) are not constitutively expressed; rather, they are induced by cytokines, creating a negative feedback loop to prevent excessive activation of cytokine-induced JAK/STAT signaling. (B) SOCS proteins contain an N-terminal variable region, a classical SH2 domain, and a C-terminal SOCS box. The SOCS box interacts with components of the ubiquitin ligase machinery and mediates proteosomal degradation of associated proteins, most commonly, JAKs. SOCS1 and SOCS3 are unique among the SOCS proteins as they contain a KIR, which acts as a pseudosubstrate for JAKs, conferring inhibition of JAK kinase activity. KIR, kinase-inhibitory region; SOCS, suppressors of cytokine signaling.

Candidate Homo sapiens genes, from OCR of the figure and alias matching: GEM, STAT5A, JAK1, JAK2, STAT1, TYK2, STAT4, STAT5B, CISH, JAK3, STAT3, STAT6, STAT2
